phosphatidylethanolamine (18:1(9Z)/18:2(9Z,12Z)) (cpd30475) in ModelSEED biochemistry

Formed in:
- H2O [inside] + ATP [inside] + phosphatidylethanolamine (18:1(9Z)/18:2(9Z,12Z)) [inside] => ADP [inside] + Phosphate [inside] + H+ [inside] + phosphatidylethanolamine (18:1(9Z)/18:2(9Z,12Z)) [outside] (rxn34438)
- 2 NADH + O2 + 2 H+ + phosphatidylethanolamine (18:1(9Z)/18:1(9Z)) <=> 2 H2O + 2 NAD + phosphatidylethanolamine (18:1(9Z)/18:2(9Z,12Z)) (rxn35018)
- 1-Acyl-sn-glycero-3-phosphoethanolamine (18:1(9Z)) + linoleic coenzyme A <=> CoA + phosphatidylethanolamine (18:1(9Z)/18:2(9Z,12Z)) (rxn35151)
Consumed in:
- 2 NADH + O2 + 2 H+ + phosphatidylethanolamine (18:1(9Z)/18:2(9Z,12Z)) <=> 2 H2O + 2 NAD + phosphatidylethanolamine (18:1(9Z)/18:3(5Z,9Z,12Z)) (rxn35013)
- H2O + phosphatidylethanolamine (18:1(9Z)/18:2(9Z,12Z)) <=> H+ + 1-Acyl-sn-glycero-3-phosphoethanolamine (18:1(9Z)) + linoleic acid (all cis C18:2) n-6 (rxn35192)
- H2O + phosphatidylethanolamine (18:1(9Z)/18:2(9Z,12Z)) <=> H+ + Aminoethanol + 1-(9Z)-octadecenoyl,2-(9Z,12Z)-octadecadienoyl-sn-glycerol 3-phosphate (rxn35205)